Left side:
- (S)-malate [(S)-malate(2−)] (inside): CHEBI:15589; formula C4H4O5, charge -2; SMILES O=C([O-])C[C@H](O)C(=O)[O-]
- phosphate [hydrogenphosphate] (outside): CHEBI:43474; formula HO4P, charge -2; SMILES O=P([O-])([O-])O
Right side:
- (S)-malate [(S)-malate(2−)] (outside): CHEBI:15589; formula C4H4O5, charge -2; SMILES O=C([O-])C[C@H](O)C(=O)[O-]
- phosphate [hydrogenphosphate] (inside): CHEBI:43474; formula HO4P, charge -2; SMILES O=P([O-])([O-])O
Reaction SMILES (left to right): O=C([O-])C[C@H](O)C(=O)[O-].O=P([O-])([O-])O>>O=C([O-])C[C@H](O)C(=O)[O-].O=P([O-])([O-])O
Status: approved, transport across a membrane, chemically balanced.

Enzymes curated in Swiss-Prot (6 proteins, 6 organisms):
- Caenorhabditis elegans: slc-25a10, Mitochondrial dicarboxylate carrier (G5EE96; experimental; PMID:9733776)
- Rattus norvegicus (Rat): Slc25a10, Mitochondrial dicarboxylate carrier (O89035; experimental; PMID:29211846, PMID:3355813, PMID:9733776)
- Saccharomyces cerevisiae (strain ATCC 204508 / S288c) (Baker's yeast): DIC1, Mitochondrial dicarboxylate transporter (Q06143; experimental; PMID:25637873)
- Candida glabrata (strain ATCC 2001 / BCRC 20586 / JCM 3761 / NBRC 0622 / NRRL Y-65 / CBS 138) (Yeast) (Nakaseomyces glabratus): DIC1, Mitochondrial dicarboxylate transporter (Q6FTN2; by similarity)
- Homo sapiens (Human): SLC25A10, Mitochondrial dicarboxylate carrier (Q9UBX3; curator inference; PMID:29211846)
- Mus musculus (Mouse): Slc25a10, Mitochondrial dicarboxylate carrier (Q9QZD8; by similarity)

Literature: PMID:3355813, PMID:29211846

These participants make up RHEA:71607: (S)-malate(in) + phosphate(out) = (S)-malate(out) + phosphate(in)
Cross-references: Reactome R-HSA-372843.6
